The proteins that underlie Robinow syndrome or omodysplasia (indicated in red) in the WNT/planar cell polarity (PCP) pathway
WNT Signaling and Bone: Lessons From Skeletal Dysplasias and Disorders. Yentl Huybrechts, et al. Front Endocrinol (Lausanne). 2020;11:165. PMC7160326, F2

The role of the proteins that underlie Robinow syndrome or omodysplasia (indicated in red) in the WNT/planar cell polarity (PCP) pathway.

Possible Homo sapiens genes, matched automatically to the figure's text: WNT5A, FZD2, GPC4, GPC6, ROR2, DVL1, DVL3, DAAM2, DAAM1, NXN, RAC3, RHOA
Possible Mus musculus genes, matched automatically to the figure's text: Wnt5a, Fzd2, Gpc4, Gpc6, Ror2, Dvl1, Dvl3, Daam2, Daam1, Nxn, Rac3, Rhoa
